Organism: Helicobacter pylori (strain HPAG1)

Sub-pathway: spermidine from putrescine
Step 1 of 1: Polyamine aminopropyltransferase, gene speE (HPAG1_0818), UniProt Q1CT37, EC 2.5.1.16
  S-adenosyl 3-(methylsulfanyl)propylamine + putrescine = S-methyl-5'-thioadenosine + spermidine + H(+) [RHEA:12721]
  Location: Cytoplasm
  Function: Catalyzes the irreversible transfer of a propylamine group from the amino donor S-adenosylmethioninamine (decarboxy-AdoMet) to putrescine (1,4-diaminobutane) to yield spermidine.
  Evidence for the pathway: by sequence model

Pathway: spermidine biosynthesis (amine and polyamine biosynthesis) in Helicobacter pylori (strain HPAG1).
